Candidate Homo sapiens genes, from OCR of the figure and alias matching: KRAS, NAP1L1, ETS1

Caption: A schematic for an miR-532-5p/KRAS-NAP1L1/P-ERK/ETS1 feedback loop. miR-532-5p downregulated the MAPK-signalling pathway by directly targeting its downstream genes KRAS and NAP1L1. MAPK-signalling pathway in turn downregulated miR-532-5p by ETS1 directly binding to its promoter
Paper: MiR-532-5p suppresses renal cancer cell proliferation by disrupting the ETS1-mediated positive feedback loop with the KRAS-NAP1L1/P-ERK axis. Wei Zhai, et al. Br J Cancer. 2018 Aug 28;119(5):591-604. PMC6162242, F8
Pathway figure: A schematic for an miR-532-5p/KRAS-NAP1L1/P-ERK/ETS1 feedback loop
